Caption: Chlamydia trachomatis hijacks Akt/AS160/Rab14 cascade to acquire Golgi-derived sphingolipids. Ct phosphorylates and recruits pAkt to the inclusion membrane by one or more cognate effectors (CT effector). Upon Akt activation, AS160 is inactivated by phosphorylation and it is detached from the inclusion membrane. Hindered AS160 GAP-activity enables Rab14 to remain in its GTP-bound membrane-associated active form. This, in turn, favors the arrival to chlamydial inclusions of sphingolipids synthesized at the Golgi apparatus through a Rab14-controlled vesicular transport.
Paper: Akt/AS160 Signaling Pathway Inhibition Impairs Infection by Decreasing Rab14-Controlled Sphingolipids Delivery to Chlamydial Inclusions. Anahí Capmany, et al. Front Microbiol. 2019;10:666. PMC6456686, F9
Pathway figure: Chlamydia trachomatis hijacks Akt/AS160/Rab14 cascade to acquire Golgi-derived sphingolipids
